microRNA: hsa-miR-4792
Species: Homo sapiens
Database: DIANA-TarBase

Experimentally supported targets (56):
- AP3M2 (adaptor related protein complex 3 subunit mu 2)
- BOD1 (biorientation of chromosomes in cell division 1)
- CBX6 (chromobox 6)
- CD2AP (CD2 associated protein)
- CDCA4 (cell division cycle associated 4)
- DDI2 (DDI proteasomal shuttling factor 2)
- EMG1 (EMG1 N1-specific pseudouridine methyltransferase)
- ERCC5 (ERCC excision repair 5, endonuclease)
- FBXO46 (F-box protein 46)
- FLVCR1 (FLVCR choline and heme transporter 1)
- FMNL3 (formin like 3)
- FOSL1 (FOS like 1, AP-1 transcription factor subunit)
- GABARAPL1 (GABA type A receptor associated protein like 1)
- GBA2 (glucosylceramidase beta 2)
- GIGYF1 (GRB10 interacting GYF protein 1)
- HLA-DQA1 (major histocompatibility complex, class II, DQ alpha 1)
- IER3 (immediate early response 3)
- JARID2 (jumonji and AT-rich interaction domain containing 2)
- JCHAIN (joining chain of multimeric IgA and IgM)
- KCNN3 (potassium calcium-activated channel subfamily N member 3)
- KIRREL1 (kirre like nephrin family adhesion molecule 1)
- LARP4 (La ribonucleoprotein 4)
- LRP12 (LDL receptor related protein 12)
- MEF2C (myocyte enhancer factor 2C)
- NCOR2 (nuclear receptor corepressor 2)
- NFAT5 (nuclear factor of activated T cells 5)
- NFKBIE (NFKB inhibitor epsilon)
- NUP205 (nucleoporin 205)
- OXA1L (OXA1L mitochondrial inner membrane insertase)
- P2RY10 (P2Y receptor family member 10)
- PALM2AKAP2 (PALM2 and AKAP2 fusion)
- PARP12 (poly(ADP-ribose) polymerase family member 12)
- PATL1 (PAT1 homolog 1, processing body mRNA decay factor)
- PCBP1 (poly(rC) binding protein 1)
- PIK3C2A (phosphatidylinositol-4-phosphate 3-kinase catalytic subunit type 2 alpha)
- PLCG2 (phospholipase C gamma 2)
- PRDX5 (peroxiredoxin 5)
- PRPF8 (pre-mRNA processing factor 8)
- PTBP3 (polypyrimidine tract binding protein 3)
- REV1 (REV1 DNA directed polymerase)
- SAP130 (Sin3A associated protein 130)
- SPARC (secreted protein acidic and cysteine rich)
- STMP1 (short transmembrane mitochondrial protein 1)
- STS (steroid sulfatase)
- TICAM1 (TIR domain containing adaptor molecule 1)
- TNRC18 (trinucleotide repeat containing 18)
- UBE2G1 (ubiquitin conjugating enzyme E2 G1)
- USB1 (U6 snRNA biogenesis phosphodiesterase 1)
- VEGFA (vascular endothelial growth factor A)
- VMA21 (vacuolar ATPase assembly factor VMA21)
- WARS1 (tryptophanyl-tRNA synthetase 1)
- YY1 (YY1 transcription factor)
- ZNF121 (zinc finger protein 121)
- ZNF189 (zinc finger protein 189)
- ZNF574 (zinc finger protein 574)
- ZNF791 (zinc finger protein 791)
